Target: MRGPRD
Class: G protein-coupled receptor
Family: Class A Orphans with emerging pharmacology
Genes: human MRGPRD; mouse Mrgprd; rat Mrgprd

Ligands:
- Endogenous: β-alanine (agonist, full agonist; pEC50 4.8; human; PMID 15037633, 23396314)
- β-alanine (agonist; pEC50 4.4; mouse; PMID 15037633)
- β-alanine (agonist; pEC50 4.8; rat; PMID 15037633)